Reactions and enzymes of one metabolic pathway
1. phenylacetaldehyde + NAD+ + H2O = phenylacetate + NADH + H+
   enzyme: aminobutyraldehyde dehydrogenase (EC 1.2.1.19) [Homo sapiens ALDH1A1, ALDH9A1, ALDH2; Mus musculus Aldh1a1, Aldh9a1, Aldh2; Escherichia coli K-12 patD, puuC; Arabidopsis thaliana ALDH10A8, ALDH10A9]; aldehyde dehydrogenase (NAD+) (EC 1.2.1.3) [Homo sapiens ALDH1A1, ALDH1B1, ALDH3A2, ALDH3B2, ALDH7A1, ALDH9A1, ALDH2; Mus musculus Aldh1a1, Aldh1a7, Aldh1b1, Aldh3a2, Aldh3b2, Aldh3b3, Aldh7a1, Aldh9a1, Aldh2; Saccharomyces cerevisiae S288C ALD2, ALD3, HFD1; Arabidopsis thaliana ALDH22A1, ALDH2B4, ALDH2B7, ALDH2C4, ALDH3F1, ALDH3H1, ALDH3I1, ALDH7B4; Bacillus subtilis subsp. subtilis str. 168 ywdH, aldX, dhaS, aldY]; phenylacetaldehyde dehydrogenase (EC 1.2.1.39) [Escherichia coli K-12 feaB]; aldehyde dehydrogenase [NAD(P)+] (EC 1.2.1.5) [Homo sapiens ALDH3A1, ALDH3B1; Mus musculus Aldh3a1, Aldh3b1; Saccharomyces cerevisiae S288C ALD4]; betaine-aldehyde dehydrogenase (EC 1.2.1.8) [Homo sapiens ALDH7A1; Mus musculus Aldh7a1; Escherichia coli K-12 betA, betB; Arabidopsis thaliana ALDH10A8, ALDH10A9; Bacillus subtilis subsp. subtilis str. 168 gbsA]; aldehyde ferredoxin oxidoreductase (EC 1.2.7.5)
   note: NADP+ (see R02537); natural substrates
   ids: KEGG R02536; MetaCyc PHENDEHYD-RXN; SABIO-RK 2456; BRENDA BR36781,BS374293
2. 2-phenylethylamine + H2O + O2 = 2-phenylethanal + NH3 + H2O2
   enzyme: primary-amine oxidase (EC 1.4.3.21) [Homo sapiens AOC2, AOC3, MAOA, MAOB; Mus musculus Aoc2, Aoc3, Maoa, Maob; Escherichia coli K-12 tynA; Arabidopsis thaliana At1g31672, AO1, CuAOalpha2, CuAOalpha3, CuAOgamma1, CuAOgamma2, CuAOzeta]; diamine oxidase (EC 1.4.3.22) [Homo sapiens AOC1; Mus musculus Aoc1]; monoamine oxidase (EC 1.4.3.4) [Homo sapiens MAOA, MAOB; Mus musculus Maoa, Maob]; (S)-6-hydroxynicotine oxidase (EC 1.5.3.5)
   note: see R02612 (1.4.99.4); natural substrates
   ids: KEGG R02613; MetaCyc RXN-10817; SABIO-RK 2518; BRENDA BS259121
Gene names in square brackets are Swiss-Prot proteins with that EC number.

Pathway: phenylethylamine degradation I (MetaCyc pathway; reactions matched in BKMS-react)